DpsC acts as an acyltransferase by transferring to starter unit such as prop-ionyl CoA to the ACP, while also being able to perform the initial chain elongation of the starter unit-loaded ACP with malonyi-CoA
Computational structural enzymology methodologies for the study and engineering of fatty acid synthases, polyketide synthases and nonribosomal peptide synthetases. Andrew J. Schaub, et al. Methods Enzymol. ;622:375-409. PMC7197764, F10

(A) DpsC acts as an acyltransferase by transferring to starter unit such as prop-ionyl CoA to the ACP, while also being able to perform the initial chain elongation of the starter unit-loaded ACP with malonyi-CoA. This product is then used as an initial substrate by a ketosynthase chain length factor (KS/CLF) which undergoes eight rounds of elongation. Eventually the biosynthetic pathway ends with the generation of daunorubicin. (B) The carbonyl and oxetane groups have oxygen lone pairs that orient in the same direction, partly due to the C-O-C bond strain. (C) The mimic can be loaded onto phosphopantetheine (PPant), thus mimicking malonyi-PPant.

Text mining of the figure suggests these Homo sapiens genes: PPT1
